GTF2H1 (general transcription factor IIH subunit 1)
Homo sapiens, CollecTRI2

Regulator class: candidate transcription cofactor
Content: signed links from curated resources and from text mining of abstracts (ExTRI2); counts in brackets are statements of an increase or a decrease

Targets with no sign in the literature, given a positive sign by the database's default rules (1):
- MYC (MYC proto-oncogene, bHLH transcription factor): ExTRI2; PMID 30651597
